RHEA:36123: gibberellin A9 O-methyltransferase

Enzyme classification: EC 2.1.1.275, gibberellin A9 O-methyltransferase
Equation: gibberellin A20 + S-adenosyl-L-methionine = gibberellin A20 methyl ester + S-adenosyl-L-homocysteine
Left side:
- gibberellin A20 [gibberellin A20(1−)]: CHEBI:58526; formula C19H23O5, charge -1; SMILES C=C1C[C@]23C[C@@]1(O)CC[C@H]2[C@@]12CCC[C@@](C)(C(=O)O1)[C@H]2[C@@H]3C(=O)[O-]
- S-adenosyl-L-methionine [S-adenosyl-L-methionine zwitterion]: CHEBI:59789; formula C15H23N6O5S, charge 1; SMILES C[S+](CC[C@H]([NH3+])C(=O)[O-])C[C@H]1O[C@@H](n2cnc3c(N)ncnc32)[C@H](O)[C@@H]1O
Right side:
- gibberellin A20 methyl ester: CHEBI:73257; formula C20H26O5, charge 0; SMILES C=C1C[C@]23C[C@@]1(O)CC[C@H]2[C@@]12CCC[C@@](C)(C(=O)O1)[C@H]2[C@@H]3C(=O)OC
- S-adenosyl-L-homocysteine [S-adenosyl-L-homocysteine zwitterion]: CHEBI:57856; formula C14H20N6O5S, charge 0; SMILES Nc1ncnc2c1ncn2[C@@H]1O[C@H](CSCC[C@H]([NH3+])C(=O)[O-])[C@@H](O)[C@H]1O
Reaction SMILES (left to right): [H][C@@]12CC[C@]3(O)C[C@]1(CC3=C)[C@@H](C(=O)[O-])[C@@]1([H])[C@@]23CCC[C@@]1(C)C(=O)O3.C[S+](CC[C@H]([NH3+])C(=O)[O-])C[C@H]1O[C@@H](N2C=NC3=C2N=CN=C3N)[C@H](O)[C@@H]1O>>[H][C@@]12CC[C@]3(O)C[C@]1(CC3=C)[C@@H](C(=O)OC)[C@@]1([H])[C@@]23CCC[C@@]1(C)C(=O)O3.NC1=NC=NC2=C1N=CN2[C@@H]1O[C@H](CSCC[C@H]([NH3+])C(=O)[O-])[C@@H](O)[C@H]1O
Status: approved, chemically balanced.

Literature: PMID:17220201
